Organism: Homo sapiens

Regulation collected from pathway and interaction resources:
AR (Androgen receptor) regulates transcription of [this gene product] [HTRIdb; PMID 20610535]
FOXP3 (Forkhead box protein P3) regulates transcription of [this gene product] [HTRIdb; PMID 20554955]

Intercellular roles and location: intracellular, intracellular intercellular related, tight junction

Target: FRMD4A
Identifier: Q9P2Q2
Protein name: FERM domain-containing protein 4A